# P1,P4-bis(5'-adenosyl)-tetraphosphate adenylohydrolase
KEGG reaction R00184

[Equation]
P1,P4-Bis(5'-adenosyl)tetraphosphate + H2O <=> ATP + AMP

[Compounds]
* H2O (C00001, H2O)
* ATP (C00002, C10H16N5O13P3)
* AMP (C00020, C10H14N5O7P)
* P1,P4-Bis(5'-adenosyl)tetraphosphate (C01260, C20H28N10O19P4)

[Substrate-product pairs]
* ATP / P1,P4-Bis(5'-adenosyl)tetraphosphate (RC00002)
* AMP / P1,P4-Bis(5'-adenosyl)tetraphosphate (RC00002)

[Pathways]
* Purine metabolism (map00230)
* Metabolic pathways (map01100)

[Enzymes]
* bis(5'-nucleosyl)-tetraphosphatase (asymmetrical) (EC 3.6.1.17)
* diadenosine hexaphosphate hydrolase (ATP-forming) (EC 3.6.1.61)

[Orthologs]
* bis(5'-nucleosidyl)-tetraphosphatase (NUDT2, K01518): human NUDT2
* diadenosine hexaphosphate hydrolase (ATP-forming) (ndx1, K18445)
* bis(5'-nucleosidyl)-tetraphosphatase (NUDT25, NUDX25, K26955): Arabidopsis NUDX25

[Cross-references]
* RHEA: 32042
